C-C chemokine receptor type 4 (gene CCR4, UniProt P51679, HMDBP07577, locus 3p24); also called C-C CKR-4, CC-CKR-4, CCR-4, CCR4, CD194 antigen, K5-5

Organism: Homo sapiens
Location: Cell membrane; Multi-pass membrane protein
General function: Involved in G-protein coupled receptor protein signaling pathway
Specific function: High affinity receptor for the C-C type chemokines CCL17/TARC and CCL22/MDC. The activity of this receptor is mediated by G(i) proteins which activate a phosphatidylinositol- calcium second messenger system. Can function as a chemoattractant homing receptor on circulating memory lymphocytes and as a coreceptor for some primary HIV-2 isolates. In the CNS, could mediate hippocampal-neuron survival
Domains: 7tm_1 (PF00001)

Associated metabolites:
Calcium

Gene Ontology:
Component: cell part; membrane part; intrinsic to membrane; integral to membrane
Function: molecular transducer activity; signal transducer activity; receptor activity; peptide receptor activity; peptide receptor activity, g-protein coupled; g-protein chemoattractant receptor activity; chemokine receptor activity; c-c chemokine receptor activity
Process: signaling; signaling pathway; cell surface receptor linked signaling pathway; g-protein coupled receptor protein signaling pathway

References:
PMID 15489334, PMID 11196669, PMID 7642634, PMID 9169480, PMID 9430724, PMID 10466728, PMID 10754297